Dronabinol (part 3 of 3)
Rattus norvegicus, Comparative Toxicogenomics Database, MeSH D013759

- [Dronabinol affects glucose import] which results in increased uptake of Fluorodeoxyglucose F18, in Hypothalamus (PMID 28219717)
- [Plant Extracts results in increased abundance of Dronabinol] inhibits the reaction [[Reserpine affects glutathione metabolic process] which results in decreased abundance of Glutathione], in Hippocampus (PMID 28212939)
- [[Plant Extracts results in increased abundance of Dronabinol] which co-treated with Reserpine] affects glutathione metabolic process, in Cerebral Cortex (PMID 28212939)
- [[[Plant Extracts results in increased abundance of Dronabinol] which co-treated with Reserpine] affects glutathione metabolic process] which results in increased abundance of Glutathione, in Cerebral Cortex (PMID 28212939)
- Dronabinol results in increased H3K9me3 modified histone binding, in Prefrontal Cortex (PMID 29481316)
- [Dronabinol results in increased H3K9me3 modified histone binding] which binds to DLG4 promoter, in Prefrontal Cortex (PMID 29481316)
- [Dronabinol results in increased H3K9me3 modified histone binding] which binds to HOMER1 promoter, in Prefrontal Cortex (PMID 29481316)
- [Dronabinol results in increased H3K9me3 modified histone binding] which binds to MGLL promoter, in Prefrontal Cortex (PMID 29481316)
- [Dronabinol results in increased histone H3-K9 trimethylation] which results in increased H3K9me3 modified histone binding, in Prefrontal Cortex (PMID 29481316)
- Dronabinol results in increased heat dissipation, in Body Regions (PMID 28846955)
- Rimonabant inhibits the reaction [Dronabinol results in increased heat dissipation], in Body Regions (PMID 28846955)
- Dronabinol affects histone H3-K14 acetylation, in Hippocampus (PMID 28976920)
- Dronabinol affects histone H3-K14 acetylation, in Nucleus Accumbens (PMID 28976920)
- Dronabinol results in decreased histone H3-K14 acetylation, in Amygdala (PMID 28976920)
- Dronabinol results in increased histone H3-K14 acetylation, in Prefrontal Cortex (PMID 29022873, 29481316)
- Dronabinol results in decreased histone H3-K27 trimethylation, in Amygdala (PMID 28976920)
- Dronabinol results in decreased histone H3-K9 acetylation, in Amygdala (PMID 28976920)
- Dronabinol results in increased histone H3-K9 acetylation, in Prefrontal Cortex (PMID 29022873, 29481316)
- Dronabinol affects histone H3-K9 dimethylation, in Nucleus Accumbens (PMID 28976920)
- Dronabinol affects histone H3-K9 dimethylation, in Amygdala (PMID 28976920)
- Dronabinol results in increased histone H3-K9 dimethylation, in Prefrontal Cortex (PMID 29022873, 29481316)
- Dronabinol results in increased histone H3-K9 dimethylation, in Hippocampus (PMID 28976920)
- chaetocin inhibits the reaction [Dronabinol results in increased histone H3-K9 trimethylation], in Prefrontal Cortex (PMID 29022873, 29481316)
- Dronabinol affects histone H3-K9 trimethylation, in Nucleus Accumbens (PMID 28976920)
- Dronabinol results in increased histone H3-K9 trimethylation, in Prefrontal Cortex (PMID 29022873, 29481316)
- Dronabinol results in increased histone H3-K9 trimethylation, in Hippocampus (PMID 28976920)
- Dronabinol results in increased histone H3-K9 trimethylation, in Amygdala (PMID 28976920)
- cannabidiolic acid promotes the reaction [Dronabinol inhibits the reaction [Carrageenan results in increased inflammatory response]], in Foot (PMID 30225659)
- Dronabinol inhibits the reaction [Carrageenan results in increased inflammatory response], in Foot (PMID 30225659)
- Dronabinol promotes the reaction [cannabidiolic acid inhibits the reaction [Carrageenan results in increased inflammatory response]], in Foot (PMID 30225659)
- Dronabinol results in increased inflammatory response, in Prefrontal Cortex (PMID 26499171)
- [[Dietary Fats results in increased transepithelial transport] which results in increased intestinal absorption] which results in increased uptake of Dronabinol, in Intestines (PMID 27648135)
- Dronabinol results in increased kynurenic acid metabolic process, in Nucleus Accumbens (PMID 30151725)
- [Dronabinol results in increased kynurenic acid metabolic process] which results in decreased abundance of Kynurenic Acid, in Nucleus Accumbens (PMID 30151725)
- Rimonabant inhibits the reaction [Dronabinol results in increased kynurenic acid metabolic process], in Nucleus Accumbens (PMID 30151725)
- Rimonabant inhibits the reaction [[Dronabinol results in increased kynurenic acid metabolic process] which results in decreased abundance of Kynurenic Acid], in Nucleus Accumbens (PMID 30151725)
- Dronabinol inhibits the reaction [Irinotecan results in increased L-aspartate:2-oxoglutarate aminotransferase activity], in Serum (PMID 30130528)
- Dronabinol inhibits the reaction [[Streptozocin affects lipid catabolic process] which results in increased abundance of Malondialdehyde], in Serum (PMID 29181404)
- Dronabinol results in increased lipid catabolic process, in Kidney (PMID 31081965)
- [Dronabinol results in increased lipid catabolic process] which results in increased abundance of Lipid Peroxides, in Kidney (PMID 31081965)
- [Plant Extracts results in increased abundance of Dronabinol] promotes the reaction [[Reserpine affects lipid catabolic process] which results in increased abundance of Malondialdehyde], in Cerebral Cortex (PMID 28212939)
- [Plant Extracts results in increased abundance of Dronabinol] promotes the reaction [[Reserpine affects lipid catabolic process] which results in increased abundance of Malondialdehyde], in Hippocampus (PMID 28212939)
- [Streptozocin co-treated with Niacinamide co-treated with Dronabinol] results in increased lipid catabolic process, in Kidney (PMID 31081965)
- [[Streptozocin co-treated with Niacinamide co-treated with Dronabinol] results in increased lipid catabolic process] which results in increased abundance of Lipid Peroxides, in Kidney (PMID 31081965)
- [[Streptozocin co-treated with Niacinamide co-treated with Dronabinol] results in increased lipid catabolic process] which results in increased abundance of Malondialdehyde, in Kidney (PMID 31081965)
- Dronabinol affects locomotion involved in locomotory behavior (PMID 30965351)
- Dronabinol results in decreased locomotion involved in locomotory behavior (PMID 26499171, 28093016, 31311288)
- [Nicotine co-treated with Dronabinol] results in decreased locomotion involved in locomotory behavior (PMID 32353393)
- [Smoke results in increased abundance of Dronabinol] which affects locomotion involved in locomotory behavior, in Serum (PMID 27065006)
- Dronabinol affects locomotory exploration behavior (PMID 31583843)
- Nicotine inhibits the reaction [Dronabinol affects locomotory exploration behavior] (PMID 31583843)
- Cannabidiol inhibits the reaction [Dronabinol results in decreased memory] (PMID 33285233)
- Dronabinol results in decreased memory (PMID 27422357, 28093016, 33285233)
- Dronabinol results in increased microglial cell activation, in Prefrontal Cortex (PMID 26499171)
- ibudilast inhibits the reaction [Dronabinol results in increased microglial cell activation], in Prefrontal Cortex (PMID 26499171)
- Dronabinol promotes the reaction [8-Hydroxy-2-(di-n-propylamino)tetralin results in increased muscle contraction], in Lip (PMID 30460515)
- Dronabinol results in increased muscle contraction, in Lip (PMID 30460515)
- cyclohexyl carbamic acid 3'-carbamoylbiphenyl-3-yl ester inhibits the reaction [Dronabinol results in increased negative regulation of dendrite extension], in Dentate Gyrus, Neurons (PMID 29982505)
- Dronabinol results in increased negative regulation of dendrite extension, in Dentate Gyrus, Neurons (PMID 29982505)
- Dronabinol results in increased negative regulation of flagellated sperm motility, in Spermatogonia (PMID 29454037)
- iodopravadoline inhibits the reaction [Dronabinol results in increased negative regulation of flagellated sperm motility], in Spermatogonia (PMID 29454037)
- iodopravadoline promotes the reaction [Rimonabant inhibits the reaction [Dronabinol results in increased negative regulation of flagellated sperm motility]], in Spermatogonia (PMID 29454037)
- Melatonin inhibits the reaction [Dronabinol results in increased negative regulation of flagellated sperm motility], in Spermatogonia (PMID 29454037)
- Rimonabant inhibits the reaction [Dronabinol results in increased negative regulation of flagellated sperm motility], in Spermatogonia (PMID 29454037)
- Rimonabant promotes the reaction [iodopravadoline inhibits the reaction [Dronabinol results in increased negative regulation of flagellated sperm motility]], in Spermatogonia (PMID 29454037)
- AM 251 inhibits the reaction [cyclohexyl carbamic acid 3'-carbamoylbiphenyl-3-yl ester inhibits the reaction [Dronabinol results in increased negative regulation of long-term synaptic depression]], in Prefrontal Cortex, Neurons, Afferent (PMID 29982505)
- cyclohexyl carbamic acid 3'-carbamoylbiphenyl-3-yl ester inhibits the reaction [Dronabinol results in increased negative regulation of long-term synaptic depression], in Prefrontal Cortex, Neurons, Afferent (PMID 29982505)
- Dronabinol results in increased negative regulation of long-term synaptic depression, in Prefrontal Cortex, Neurons, Afferent (PMID 29982505)
- cyclohexyl carbamic acid 3'-carbamoylbiphenyl-3-yl ester inhibits the reaction [Dronabinol results in increased negative regulation of long-term synaptic potentiation], in Dentate Gyrus, Perforant Pathway (PMID 29982505)
- Dronabinol results in increased negative regulation of long-term synaptic potentiation, in Dentate Gyrus, Perforant Pathway (PMID 29982505)
- Ro 25-6981 inhibits the reaction [cyclohexyl carbamic acid 3'-carbamoylbiphenyl-3-yl ester inhibits the reaction [Dronabinol results in increased negative regulation of long-term synaptic potentiation]], in Dentate Gyrus, Perforant Pathway (PMID 29982505)
- Dronabinol results in decreased negative regulation of meiotic cell cycle, in Oocytes, Cells, Cultured (PMID 28087314)
- Dronabinol results in decreased neuronal signal transduction, in Dorsal Raphe Nucleus, Serotonergic Neurons (PMID 32725198)
- Dronabinol results in increased neuronal signal transduction, in Neostriatum (PMID 32353393)
- Dronabinol results in increased neuronal signal transduction, in Nucleus Accumbens (PMID 32353393)
- Dronabinol results in increased neuronal signal transduction, in Septum Pellucidum (PMID 32353393)
- Dronabinol results in increased neuronal signal transduction, in Septal Nuclei (PMID 32353393)
- Dronabinol results in increased neuronal signal transduction, in Central Amygdaloid Nucleus (PMID 32353393)
- Dronabinol results in increased neuronal signal transduction, in Basolateral Nuclear Complex (PMID 32353393)
- Dronabinol results in increased neuronal signal transduction, in Paraventricular Hypothalamic Nucleus (PMID 32353393)
- Dronabinol results in increased neuronal signal transduction, in Midline Thalamic Nuclei (PMID 32353393)
- Nicotine promotes the reaction [Dronabinol results in increased neuronal signal transduction], in Neostriatum (PMID 32353393)
- Nicotine promotes the reaction [Dronabinol results in increased neuronal signal transduction], in Nucleus Accumbens (PMID 32353393)
- Nicotine promotes the reaction [Dronabinol results in increased neuronal signal transduction], in Septum Pellucidum (PMID 32353393)
- Nicotine promotes the reaction [Dronabinol results in increased neuronal signal transduction], in Septal Nuclei (PMID 32353393)
- Nicotine promotes the reaction [Dronabinol results in increased neuronal signal transduction], in Central Amygdaloid Nucleus (PMID 32353393)
- Nicotine promotes the reaction [Dronabinol results in increased neuronal signal transduction], in Basolateral Nuclear Complex (PMID 32353393)
- Nicotine promotes the reaction [Dronabinol results in increased neuronal signal transduction], in Paraventricular Hypothalamic Nucleus (PMID 32353393)
- Nicotine promotes the reaction [Dronabinol results in increased neuronal signal transduction], in Midline Thalamic Nuclei (PMID 32353393)
- Dronabinol results in decreased neuron projection extension, in Neurons, Cells, Cultured (PMID 31917333)
- Rimonabant inhibits the reaction [Dronabinol results in decreased neuron projection extension], in Neurons, Cells, Cultured (PMID 31917333)
- Dronabinol inhibits the reaction [Streptozocin affects nitric oxide metabolic process], in Serum (PMID 29181404)
- [Plant Extracts results in increased abundance of Dronabinol] inhibits the reaction [[Reserpine affects norepinephrine metabolic process] which results in decreased abundance of Norepinephrine], in Hippocampus (PMID 28212939)
- Dronabinol affects placenta development, in Embryo, Mammalian, Placenta (PMID 31953475)
- [Dronabinol affects placenta development] which results in decreased expression of EPCAM mRNA, in Embryo, Mammalian, Placenta (PMID 31953475)
- Dronabinol results in increased positive regulation of behavioral fear response (PMID 30115766)
- Dronabinol results in increased positive regulation of corticosterone secretion (PMID 30115766)
- Dronabinol results in increased positive regulation of dopamine secretion, in Brain (PMID 30115766)
- Dronabinol results in increased positive regulation of eating behavior (PMID 23072421)
- Dronabinol results in increased positive regulation of glutamate secretion, in Cerebral Cortex, Astrocytes, Cells, Cultured (PMID 30151725)
- Kynurenic Acid inhibits the reaction [Dronabinol results in increased positive regulation of glutamate secretion], in Cerebral Cortex, Astrocytes, Cells, Cultured (PMID 30151725)
- Rimonabant inhibits the reaction [Dronabinol results in increased positive regulation of glutamate secretion], in Cerebral Cortex, Astrocytes, Cells, Cultured (PMID 30151725)
- [Dronabinol results in increased positive regulation of neuronal action potential] which results in increased positive regulation of glutamate secretion, neurotransmission, in Nucleus Accumbens (PMID 30151725)
- [Dronabinol results in increased positive regulation of neuronal action potential] which results in increased positive regulation of glutamate secretion, neurotransmission, in Ventral Tegmental Area (PMID 30151725)
- Ro 61-8048 inhibits the reaction [[Dronabinol results in increased positive regulation of neuronal action potential] which results in increased positive regulation of glutamate secretion, neurotransmission], in Nucleus Accumbens (PMID 30151725)
- Ro 61-8048 inhibits the reaction [[Dronabinol results in increased positive regulation of neuronal action potential] which results in increased positive regulation of glutamate secretion, neurotransmission], in Ventral Tegmental Area (PMID 30151725)
- cyclohexyl carbamic acid 3'-carbamoylbiphenyl-3-yl ester inhibits the reaction [Dronabinol inhibits the reaction [Picrotoxin results in increased positive regulation of long-term synaptic potentiation]], in Dentate Gyrus, Perforant Pathway (PMID 29982505)
- Dronabinol inhibits the reaction [Picrotoxin results in increased positive regulation of long-term synaptic potentiation], in Dentate Gyrus, Perforant Pathway (PMID 29982505)
- Dronabinol results in increased positive regulation of neuronal action potential, in Prefrontal Cortex, Pyramidal Cells (PMID 30151725)
- Dronabinol results in increased positive regulation of neuronal action potential, in Ventral Tegmental Area, Dopaminergic Neurons (PMID 30151725)
- Ro 61-8048 inhibits the reaction [Dronabinol results in increased positive regulation of neuronal action potential], in Prefrontal Cortex, Pyramidal Cells (PMID 30151725)
- Ro 61-8048 inhibits the reaction [Dronabinol results in increased positive regulation of neuronal action potential], in Ventral Tegmental Area, Dopaminergic Neurons (PMID 30151725)
- [Smoke results in increased abundance of Dronabinol] which results in increased positive regulation of response to drug, in Serum (PMID 27065006)
- [[Smoke results in increased abundance of Dronabinol] which results in increased positive regulation of response to drug] which results in increased susceptibility to Rimonabant, in Serum (PMID 27065006)
- [Vitamin D deficiency results in increased positive regulation of response to drug] which results in increased susceptibility to Dronabinol, in Nervous System (PMID 24776491)
- Dronabinol inhibits the reaction [(3R)-((2,3-dihydro-5-methyl-3-((4-morpholinyl)methyl)pyrrolo-(1,2,3-de)-1,4-benzoxazin-6-yl)(1-naphthalenyl))methanone results in increased positive regulation of transmission of nerve impulse], in Ventral Tegmental Area, Dopaminergic Neurons (PMID 26388146)
- [Dronabinol inhibits the reaction [(3R)-((2,3-dihydro-5-methyl-3-((4-morpholinyl)methyl)pyrrolo-(1,2,3-de)-1,4-benzoxazin-6-yl)(1-naphthalenyl))methanone results in increased positive regulation of transmission of nerve impulse]] which results in increased abundance of Dopamine, in Nucleus Accumbens (PMID 26388146)
- Dronabinol results in increased prepulse inhibition, in Nervous System (PMID 24776491)
- Vitamin D deficiency promotes the reaction [Dronabinol results in increased prepulse inhibition], in Nervous System (PMID 24776491)
- 4-(5-(4-chlorophenyl)-3-(trifluoromethyl)-1H-pyrazol-1-yl)benzenesulfonamide inhibits the reaction [[Dronabinol affects prostanoid metabolic process] which results in increased secretion of Dinoprostone], in Granulosa Cells, Cells, Cultured (PMID 35588954)
- Dronabinol affects prostanoid metabolic process, in Granulosa Cells, Cells, Cultured (PMID 35588954)
- [Dronabinol affects prostanoid metabolic process] which results in increased secretion of Dinoprostone, in Granulosa Cells, Cells, Cultured (PMID 35588954)
- SC 560 inhibits the reaction [[Dronabinol affects prostanoid metabolic process] which results in increased secretion of Dinoprostone], in Granulosa Cells, Cells, Cultured (PMID 35588954)
- Dronabinol inhibits the reaction [[Streptozocin co-treated with Niacinamide] results in increased protein oxidation], in Kidney (PMID 31081965)
- Dronabinol affects reactive oxygen species metabolic process, in Pancreas, Islets of Langerhans, Cells, Cultured (PMID 32553926)
- [Dronabinol affects reactive oxygen species metabolic process] which results in decreased abundance of Reactive Oxygen Species, in Pancreas, Islets of Langerhans, Cells, Cultured (PMID 32553926)
- Dronabinol affects regulation of behavior (PMID 29787777)
- Cannabidiol inhibits the reaction [Dronabinol results in decreased response to environmental enrichment] (PMID 33285233)
- chaetocin inhibits the reaction [Dronabinol results in decreased response to environmental enrichment] (PMID 29022873, 29481316)
- Dronabinol results in decreased response to environmental enrichment (PMID 26499171, 29022873, 29481316)
- ibudilast inhibits the reaction [Dronabinol results in decreased response to environmental enrichment] (PMID 26499171)
- AM 251 inhibits the reaction [Dronabinol results in decreased response to pain], in Masseter Muscle (PMID 28722246)
- Dronabinol affects response to pain (PMID 30965351)
- Dronabinol results in decreased response to pain, in Masseter Muscle (PMID 28722246)
- Dronabinol inhibits the reaction [NGF protein results in increased sensitization], in Masseter Muscle (PMID 28722246)
- Cannabidiol inhibits the reaction [Dronabinol results in decreased social behavior] (PMID 33285233)
- chaetocin inhibits the reaction [Dronabinol results in decreased social behavior] (PMID 29022873)
- Dronabinol affects social behavior (PMID 29481316, 31583843)
- Dronabinol results in decreased social behavior (PMID 26499171, 28093016, 29022873)
- Nicotine inhibits the reaction [Dronabinol affects social behavior] (PMID 31583843)
- AM 251 inhibits the reaction [cyclohexyl carbamic acid 3'-carbamoylbiphenyl-3-yl ester inhibits the reaction [Dronabinol results in decreased swimming behavior]], in Prefrontal Cortex, Neurons, Afferent (PMID 29982505)
- cyclohexyl carbamic acid 3'-carbamoylbiphenyl-3-yl ester inhibits the reaction [Dronabinol results in decreased swimming behavior], in Dentate Gyrus, Neurons (PMID 29982505)
- Dronabinol results in decreased swimming behavior, in Dentate Gyrus, Neurons (PMID 29982505)
- Dronabinol results in decreased swimming behavior (PMID 26499171)
- Dronabinol results in decreased transmission of nerve impulse, in Brain (PMID 32077955)
- [Dronabinol co-treated with Irinotecan] results in decreased triglyceride biosynthetic process, in Serum (PMID 30130528)
- [Streptozocin co-treated with Dronabinol] inhibits the reaction [Nitroprusside results in increased vasoconstriction], in Aorta, Thoracic (PMID 29181404)
- [Streptozocin co-treated with Dronabinol] inhibits the reaction [Norepinephrine results in increased vasoconstriction], in Aorta, Thoracic (PMID 29181404)
- Dronabinol inhibits the reaction [Streptozocin inhibits the reaction [Nitroprusside results in increased vasodilation]], in Mesenteric Arteries (PMID 29181404)
- AM 251 inhibits the reaction [Dronabinol affects vocalization behavior] (PMID 31653479)
- Dronabinol affects vocalization behavior (PMID 31653479)
